Hsdl2 (MGI:MGI:1919729)
Organism: Mus musculus
Type: Gene Ontology causal activity model

Annotated activities:
- Hsdl2 has no recorded molecular function [GO_REF:0000015]
- Hsdl2 has no recorded biological process [GO_REF:0000015]
Other statements:
- Hsdl2 (located in mitochondrion (part of brain)) [PMID 14651853]
- Hsdl2 (located in mitochondrion (part of heart)) [PMID 14651853]
- Hsdl2 (located in mitochondrion (part of liver)) [PMID 14651853]
- Hsdl2 (located in mitochondrion (part of metanephros)) [PMID 14651853]
- Hsdl2 (located in mitochondrion) [PMID 18614015]